TRNA-queuosine biosynthesis in Synechococcus sp. (strain CC9902)

Class: tRNA modification

Member: S-adenosylmethionine:tRNA ribosyltransferase-isomerase, gene queA (Syncc9902_0663), UniProt Q3AZ46, EC 2.4.99.17
  7-aminomethyl-7-carbaguanosine(34) in tRNA + S-adenosyl-L-methionine = epoxyqueuosine(34) in tRNA + adenine + L-methionine + 2 H(+) [RHEA:32155]
  Location: Cytoplasm
  Evidence for the pathway: by sequence model
Member: NADPH-dependent 7-cyano-7-deazaguanine reductase, gene queF (Syncc9902_0471), UniProt Q3AZN8, EC 1.7.1.13
  7-aminomethyl-7-carbaguanine + 2 NADP(+) = 7-cyano-7-carbaguanine + 2 NADPH + 3 H(+) [RHEA:13409]
  Location: Cytoplasm
  Evidence for the pathway: by sequence model
Member: Queuine tRNA-ribosyltransferase, gene tgt (Syncc9902_0267), UniProt Q3B088, EC 2.4.2.29
  7-aminomethyl-7-carbaguanine + guanosine(34) in tRNA = 7-aminomethyl-7-carbaguanosine(34) in tRNA + guanine [RHEA:24104]
  Cofactors: Zn(2+)
  Function: Catalyzes the base-exchange of a guanine (G) residue with the queuine precursor 7-aminomethyl-7-deazaguanine (PreQ1) at position 34 (anticodon wobble position) in tRNAs with GU(N) anticodons (tRNA-Asp, -Asn, -His and -Tyr). Catalysis occurs through a double-displacement mechanism. The nucleophile active site attacks the C1' of nucleotide 34 to detach the guanine base from the RNA, forming a covalent enzyme-RNA intermediate. The proton acceptor active site deprotonates the incoming PreQ1, allowing a nucleophilic attack on the C1' of the ribose to form the product. After dissociation, two additional enzymatic reactions on the tRNA convert PreQ1 to queuine (Q), resulting in the hypermodified nucleoside queuosine (7-(((4,5-cis-dihydroxy-2-cyclopenten-1-yl)amino)methyl)-7-deazaguanosine).
  Evidence for the pathway: by sequence model
